MNXR204040: reaction in the MetaNetX namespace

Reaction: D-glucuronate (MNXM1105765) + 5-hydroxy-fluvastatin (MNXM1581252) = 5-hydroxy-fluvastatin-glucuronide (MNXM1581253) + H2O (WATER)
Mass and charge balanced.
Compounds:
- D-glucuronate (MNXM1105765; chebi:58720), C6H9O7, charge -1, SMILES O=C([O-])[C@H]1OC(O)[C@H](O)[C@@H](O)[C@@H]1O
- 5-hydroxy-fluvastatin (MNXM1581252; vmhM:5ohfvs), C24H25FNNaO5, charge 0, SMILES CC(C)N1C2=C(C=C([O-])C=C2)C(C2=CC=C(F)C=C2)=C1C=CC(O)CC(O)CC(=O)O.[Na+]
- 5-hydroxy-fluvastatin-glucuronide (MNXM1581253; vmhM:5ohfvsglu), C30H32FNNaO11, charge -1, SMILES CC(C)N1C2=C(C=C(OC3OC(C(=O)[O-])C(O)C(O)C3O)C=C2)C(C2=CC=C(F)C=C2)=C1C=CC(O)CC(O)CC(=O)[O-].[Na+]
- H2O (WATER; mnx:WATER), H2O, charge 0, SMILES [H]O[H]

The same reaction in each source database:
- VMH 5OHFVSGLU_GLCAASE: Water + 5-hydroxy-fluvastatin-glucuronide => D-glucuronate + 5-hydroxy-fluvastatin
- VMH 5OHFVSGLU_GLCAASEe: Water + 5-hydroxy-fluvastatin-glucuronide => D-glucuronate + 5-hydroxy-fluvastatin
- VMH 5OHFVSGLU_GLCAASEepp: Water + 5-hydroxy-fluvastatin-glucuronide => D-glucuronate + 5-hydroxy-fluvastatin
